a 5'-end (5'-methylphospho)-ribonucleoside-RNA + S-adenosyl-L-methionine = a 5'-end (5'-bismethylphospho)-ribonucleoside-RNA + S-adenosyl-L-homocysteine
Rhea reaction RHEA:58660

Left side:
- a 5'-end (5'-methylphospho)-ribonucleoside-RNA: GENERIC:15181; reactive part 5'-end phopshomethylribonucleoside residue (CHEBI:142776)
- S-adenosyl-L-methionine [S-adenosyl-L-methionine zwitterion]: CHEBI:59789; formula C15H23N6O5S, charge 1; SMILES C[S+](CC[C@H]([NH3+])C(=O)[O-])C[C@H]1O[C@@H](n2cnc3c(N)ncnc32)[C@H](O)[C@@H]1O
Right side:
- a 5'-end (5'-bismethylphospho)-ribonucleoside-RNA: GENERIC:15182; reactive part 5'-end bisphopshomethylribonucleoside residue (CHEBI:142777)
- S-adenosyl-L-homocysteine [S-adenosyl-L-homocysteine zwitterion]: CHEBI:57856; formula C14H20N6O5S, charge 0; SMILES Nc1ncnc2c1ncn2[C@@H]1O[C@H](CSCC[C@H]([NH3+])C(=O)[O-])[C@@H](O)[C@H]1O
Reaction SMILES (left to right): *O[C@H]1[C@@H](O)[C@H](*)O[C@@H]1COP(=O)([O-])OC.C[S+](CC[C@H]([NH3+])C(=O)[O-])C[C@H]1O[C@@H](N2C=NC3=C2N=CN=C3N)[C@H](O)[C@@H]1O>>*O[C@H]1[C@@H](O)[C@H](*)O[C@@H]1COP(=O)(OC)OC.NC1=NC=NC2=C1N=CN2[C@@H]1O[C@H](CSCC[C@H]([NH3+])C(=O)[O-])[C@@H](O)[C@H]1O
Status: approved, chemically balanced.
Comment: RHEA:58660 part of RHEA:58640

Literature: PMID:23063121
